malic acid
Sus scrofa, Comparative Toxicogenomics Database, MeSH C030298

Effects on cell and tissue processes:
- [deoxynivalenol affects carboxylic acid metabolic process] which affects the abundance of malic acid, in Jejunum, Enterocytes, Cell Line (PMID 37257635)
- [deoxynivalenol affects tricarboxylic acid cycle] which results in decreased abundance of malic acid, in Intestinal Mucosa, Cell Line (PMID 35307453)
